Ortholog: radical SAM diol-dehydratase
KEGG ortholog K20575
Symbol: aprD4

Reactions catalysed:
  Paromamine + S-Adenosyl-L-methionine + Reduced acceptor <=> 4'-Oxolividamine + L-Methionine + 5'-Deoxyadenosine + Acceptor + H2O (R11274)
  Neamine + S-Adenosyl-L-methionine + Reduced acceptor <=> 4'-Oxonebramine + L-Methionine + 5'-Deoxyadenosine + Acceptor + H2O (R11275)

Pathways:
  Neomycin, kanamycin and gentamicin biosynthesis (map00524)
  Biosynthesis of secondary metabolites (map01110)

Cross-references:
  COG: COG1032

References:
  Lv M et al. Characterization of a C3 Deoxygenation Pathway Reveals a Key Branch Point in Aminoglycoside Biosynthesis. J Am Chem Soc 138:6427-35 (2016) doi:10.1021/jacs.6b02221
  Kim HJ et al. C3'-Deoxygenation of Paromamine Catalyzed by a Radical S-Adenosylmethionine Enzyme: Characterization of the Enzyme AprD4 and Its Reductase Partner AprD3. Angew Chem Int Ed Engl 55:3724-8 (2016) doi:10.1002/anie.201510635
